Organism: Homo sapiens
Assembly: Heterodimer

Components:
calcium(2+) (CHEBI:29108), 2 copies
LMAN1 (Protein ERGIC-53, UniProt P49257), 1 copy
MCFD2 (Multiple coagulation factor deficiency protein 2, UniProt Q8NI22), 1 copy

Disease: Combined deficiency of factor V and factor VIII is an inherited bleeding disorder due to the reduction in activity and antigen levels of both factor V (FV) and factor VIII (FVIII) and characterized by mild-to-moderate bleeding symptoms. [ Orphanet : 35909 ]
Reactome: R-HSA-5694266
PDB structures: 3A4U, 3LCP, 3WHT, 3WHU, 3WNX, 4YGB, 4YGD, 4YGE
hu.MAP: huMAP3_00222.1
Evidence: physical interaction evidence used in manual assertion (ECO:0000353); intact:EBI-7795593
References: PMID 37334845, PMID 24498414, PMID 32356523

Complex: LMAN1-MCFD2 cargo receptor complex
Complex Portal accession: CPX-8001
Also called: ERGIC53-MCFD2 complex

Cargo receptor which cycles between the endoplasmin reticulum and the cis-Golgi, binding and ensuring the transportation of glycoproteins such as coagulation factors FV (P12259) and FVIII (P00451).

Properties: MCFD2 binds the cargo polypeptide components whilst LMAN1 binds N-glycans with a broad substrate specificity. This includes both monoglucosylated and deglucosylated glycoforms. Calcium binding drives the complex into an ordered conformation, Ca2+-dependent conformational disruption occurring specifically in the sugar-binding loops of the complex may explain how the complex releases its cargo.

Gene Ontology: cargo receptor activity (GO:0038024); cargo receptor complex (GO:0062137); endoplasmic reticulum to Golgi vesicle-mediated transport (GO:0006888); endoplasmic reticulum-Golgi intermediate compartment membrane (GO:0033116)